YEL077C (SGD:S000006409)
GO-CAM causal activity model. Organism: Saccharomyces cerevisiae S288C.

Annotated activities:
- YEL077C has helicase activity [sequence similarity: PMID 9837911]
- YEL077C has no recorded biological process [no data found: GO_REF:0000015]
Other statements:
- YEL077C has no recorded location [no data found: GO_REF:0000015]